Reaction: Cyanin <-> Cyanidin 3-O-(6-O-p-coumaroyl)glucoside-5-O-glucoside (SABIO-RK)